The Outer Membrane Factor (OMF) Family (TC 1.B.17)

Transporter Classification Database family. Class 1: Channels/Pores; subclass 1.B: β-Barrel Porins. Superfamily: Outer Membrane Pore-forming Protein I (OMPP-I) Superfamily. 32 transport systems.

1.B.17.1.1  TolC outer membrane exporter of hemolysin, drugs, siderophores such as enterobactin, etc. (Bleuel et al., 2005). The 3-d structure is available (PDB#1EK9). The three monomers form a continuous channel, and each monomer contributes 4 β-strands to the 12 stranded β-barrel (Koronakis et al. 2000). The Salmonella enterica subspecies Typhi homologue is the ST50 antigen (G4C2H4) used in tests for typhoid fever, and a 2.98 Å resolution structure revealed a trimer that forms an alpha-helical tunnel and a beta-barrel transmembrane channel traversing the periplasmic space and outer membrane, respectively (Guan et al. 2015). K. pneumoniae TolC plays a role in resistance towards most antibiotics, suggesting that it can interact with the AcrB efflux pump (Iyer et al. 2019). β-lactam drug efflux is mediated by TolC (Kantarcioglu et al. 2024). Molecular dynamics simulations of drug-free TolC reveal essential movements and key residues involved in TolC opening. A whole-gene-saturation mutagenesis assay, mutating each TolC residue and measuring fitness effects under β-lactam selection, was performed, and it was shown the TolC-mediated efflux of three antibiotics: oxacillin, piperacillin, and carbenicillin. Steered molecular dynamics simulations identify general and drug-specific efflux mechanisms, revealing key positions at TolC's periplasmic entry affecting efflux motions (Kantarcioglu et al. 2024).
  Example: TolC of E. coli [Gram-negative bacteria]
  Substrates: siderophore, drug
  Protein: tolC (P02930) - Outer membrane protein TolC - Escherichia coli (strain K12) - Cell outer membrane / Multi-pass membrane protein
  Structures: 1EK9, 1TQQ, 2VDD, 2VDE, 2WMZ, 2XMN, 5NG5, 5NIK, 5NIL, 5O66, 5V5S
  PMIDs: 6312426, 2216730, 9278503, 16738553, 6303857, 9298646, 9629924, 16079137, 10879525
  Pfam: PF02321

1.B.17.1.2  PrtF outer membrane exporter of proteases Gram-negative bacteria PrtF of Erwinia chrysanthemi
  Protein: prtF (P23598) - Proteases secretion protein PrtF - Dickeya chrysanthemi (Pectobacterium chrysanthemi) (Erwinia chrysanthemi) - 1 TMS - Cell outer membrane
  PMIDs: 2184029
  Pfam: PF02321

1.B.17.1.3  The OMF, EexF (functions with ABC exporter, EexD (TC# 3.A.1.110.10) and MFP EexE (TC# 8.A.1.3.3)) (Gimmestad et al., 2006).
  Example: EexF of Azotobacter vinelandii (C1DS86) [Gram-negative bacteria]
  Substrates: molecule
  Protein: C1DS86 - Type I secretion outer membrane protein - Azotobacter vinelandii (strain DJ / ATCC BAA-1303)
  PMIDs: 19429624
  Pfam: PF02321

1.B.17.1.4  TolC of Sinorhizobium meliloti (affects secretion of proteins, polysaccharide, and multiple drugs (Cosme et al., 2008))
  Example: TolC of Sinorhizobium meliloti (Q92Q38) [Gram-negative bacteria]
  Substrates: protein polypeptide chain, polysaccharide, drug
  Protein: Q92Q38 - Putative outer membrane secretion protein - Rhizobium meliloti - 1 TMS - Cell outer membrane / Multi-pass membrane protein
  PMIDs: 11481430
  Pfam: PF02321

1.B.17.1.5  Putative outer membrane factor of 420 aas
  Example: Outer membrane factor of Parachlamydia acanthamoebae [Chlamydiae]
  Substrates: molecule
  Protein: F8KVK5 - Uncharacterized protein - Parachlamydia acanthamoebae (strain UV7) - 1 TMS

1.B.17.1.6  Uncharacterized protein of 425 aas with an N-terminal TMS.
  Example: UP of Bdellovibrio exovorus
  Protein: M4V5E0 - Uncharacterized protein - Bdellovibrio exovorus JSS

1.B.17.1.7  Outer membrane protein of 462 aas and 1 N-terminal TMS
  Example: OMP of Bdellovibrio bacteriovorus
  Substrates: molecule
  Protein: Q6MN54 - Outer membrane protein - Bdellovibrio bacteriovorus (strain ATCC 15356 / DSM 50701 / NCIB 9529 / HD100) - 4 TMS

1.B.17.2.1  CnrC outer membrane exporter of Ni2+ and Co2+. Functions with TC# 2.A.6.1.1 and 8.A.1.2.1.
  Example: CnrC of Alcaligenes eutrophus [Gram-negative bacteria]
  Substrates: cobalt(2+), nickel(2+)
  Protein: cnrC (P37974) - Nickel and cobalt resistance protein CnrC - Cupriavidus metallidurans (strain ATCC 43123 / DSM 2839 / NBRC 102507 / CH34) (Ralstonia metallidurans) - Cell outer membrane
  PMIDs: 8380802, 10671463
  Pfam: PF02321

1.B.17.2.2  CzcC outer membrane exporter of Co2+, Cd2+, Zn2+. Functions with CzcAB (2.A.6.1.2).
  Example: CzcC of Alcaligenes eutrophus [Gram-negative bacteria]
  Substrates: cadmium(2+), cobalt(2+), zinc(2+)
  Protein: czcC (P13509) - Cobalt-zinc-cadmium resistance protein CzcC - Cupriavidus metallidurans (strain ATCC 43123 / DSM 2839 / NBRC 102507 / CH34) (Ralstonia metallidurans) - Cell outer membrane
  PMIDs: 2678100, 7766206
  Pfam: PF02321

1.B.17.2.3  CyaE outer membrane exporter of cyclolysin Gram-negative bacteria CyaE of Bordetella pertussis
  Protein: cyaE (P11092) - Protein CyaE - Bordetella pertussis (strain ATCC 9797 / DSM 5571 / CCUG 30873 / LMG 14455 / NCTC 10739 / 18323) - Cell outer membrane / Peripheral membrane protein
  PMIDs: 2905265, 12910271
  Pfam: PF02321

1.B.17.2.4  Outer membrane efflux protein of the OEP or OMF family
  Example: OEP of Myxococcus xanthus [Proteobacteria]
  Substrates: molecule
  Protein: MXAN_RS16625 (Q1D6U5) - Outer membrane efflux protein - Myxococcus xanthus (strain DK 1622)

1.B.17.2.5  Outer membrane efflux protein
  Example: Outer membrane efflux protein of Selenomonas sputigena [Firmicute with outer membrane]
  Substrates: molecule
  Protein: C9LSB9 - Outer membrane efflux protein - Selenomonas sputigena ATCC 35185 - 1 TMS

1.B.17.2.6  Outer membrane efflux porin, Oep
  Example: Oep of Myxococcus xanthus [Proteobacteria]
  Substrates: molecule
  Protein: MXAN_RS20380 (Q1D4Q0) - Putative outer membrane macrolide efflux protein - Myxococcus xanthus (strain DK 1622) - 1 TMS

1.B.17.2.7  Outer membrane efflux porin, Oep (OMF family)
  Example: Oep of Myxococcus xanthus [Proteobacteria]
  Substrates: molecule
  Protein: MXAN_RS18975 (Q1D5I8) - Efflux transporter, outer membrane efflux protein - Myxococcus xanthus (strain DK 1622)

1.B.17.2.8  Outer membrane efflux porin (Bhat et al. 2011).
  Example: Oep of Myxococcus xanthus [Proteobacteria]
  Substrates: molecule
  Protein: MXAN_RS35025 (Q1CW72) - Efflux transporter, HAE1 family, outer membrane efflux protein - Myxococcus xanthus (strain DK 1622)

1.B.17.2.9  Outer membrane efflux protein, Oep
  Example: Oep of Myxococcus xanthus [Proteobacteria]
  Substrates: molecule
  Protein: MXAN_RS20275 (Q1D4S2) - Outer membrane efflux protein - Myxococcus xanthus (strain DK 1622)

1.B.17.2.10  Putative ABC-type glycolipid export outer membrane factor, HgdD, of 483 aas (Hahn et al., 2012).
  Example: HgdD of Thermosynechococcus sp. NK55a. [Cyanobacteria]
  Substrates: glycolipid
  Protein: V5V5Z3 - ABC-type glycolipid export system outer membrane secretin component HgdD - Thermosynechococcus sp. NK55a - 1 TMS

1.B.17.2.11  Uncharacterized OMF protein of 485 aas and 1 N-terminlal TMS.
  Example: UP of Bdellovibrio bacteriovorus
  Substrates: molecule
  Protein: BD_RS08195 (Q6MM47) - Uncharacterized protein - Bdellovibrio bacteriovorus (strain ATCC 15356 / DSM 50701 / NCIB 9529 / HD100) - 1 TMS

1.B.17.3.1  NodT2 outer membrane exporter of lipooligosaccharides Gram-negative bacteria NodT2 of Rhizobium leguminosarum
  Substrates: lipooligosaccharide
  Protein: nodT (P24145) - Nodulation protein T - Rhizobium leguminosarum bv. trifolii - 1 TMS - Cell membrane / Lipid-anchor
  PMIDs: 2338917, 2622339
  Pfam: PF02321

1.B.17.3.2  FusA outer membrane exporter of fusaric acid Gram-negative bacteria FusA of Burkholderia cepacia
  Substrates: Fusaric acid
  Protein: fusA (P24126) - Fusaric acid resistance protein FusA - Burkholderia cepacia (Pseudomonas cepacia) - 1 TMS - Cell membrane / Lipid-anchor
  PMIDs: 1370369
  Pfam: PF02321

1.B.17.3.3  OpcM outer membrane exporter of multiple drugs Gram-negative bacteria OpcM of Burkholderia cepacia
  Substrates: drug
  Protein: Q45083 - OpcM - Burkholderia cepacia (Pseudomonas cepacia) - 1 TMS - Cell membrane / Lipid-anchor
  PMIDs: 8834871
  Pfam: PF02321

1.B.17.3.4  SilC outer membrane exporter of silver ion, Ag+ Gram-negative bacteria SilC of Salmonella typhimurium
  Substrates: silver(1+)
  Protein: silC (Q9ZHD2) - Probable outer membrane lipoprotein SilC - Salmonella typhimurium - 1 TMS - Cell outer membrane / Lipid-anchor
  PMIDs: 9930866
  Pfam: PF02321

1.B.17.3.5  CusC outer membrane exporter of copper ion, Cu+, and silver ion Ag+. The crystal structure of CusC is known (Lei et al. 2013) providing evidnce concerning the folding mechanism giving rise to the channel.
  Example: CusC (YlcB) of E. coli [Gram-negative bacteria]
  Substrates: copper(1+), silver(1+)
  Protein: cusC (P77211) - Cation efflux system protein CusC - Escherichia coli (strain K12) - Cell outer membrane / Lipid-anchor
  Structures: 3PIK, 4K34, 4K7K, 4K7R
  PMIDs: 10225861, 8905232, 9278503, 16738553, 11004187, 10493123, 11399769, 11283292, 12813074
  Pfam: PF02321

1.B.17.3.6  VceC outer membrane exporter of drugs (Federici et al., 2005)
  Example: VceC of Vibrio cholerae (A6XV56) [Gram-negative bacteria]
  Substrates: drug
  Protein: A6XV56 - Multidrug resistance protein, putative - Vibrio cholerae AM-19226 - Cell membrane / Multi-pass membrane protein
  Pfam: PF02321

1.B.17.3.7  HI1462 outer membrane, low conductance, anion-selective exporter (selectivity is due to an arginine residue at the tunnel entrance). (Polleichtner and Anderson, 2006)Gram-negative bacteriaHI1462 of Haemophilus influenzae (P45217)
  Substrates: anion
  Protein: HI_1462 (P45217) - Uncharacterized protein HI_1462 - Haemophilus influenzae (strain ATCC 51907 / DSM 11121 / KW20 / Rd) - 1 TMS - Cell outer membrane
  PMIDs: 7542800
  Pfam: PF02321

1.B.17.3.8  Chromosomal NodTch (orthologous to 1.B.17.3.1) (478 aas) required for cell survival (Hernandez-Mendoza et al., 2007).
  Example: NodTch of Rhizobium etli (B3PY75) [Gram-negative bacteria]
  Substrates: molecule
  Protein: B3PY75 - NodT - Rhizobium etli (strain CIAT 652) GN=nodT PE=4 SV=1 - Membrane / Multi-pass membrane protein
  Pfam: PF02321

1.B.17.3.9  MdtP (acts with MdtO (TC# 2.A.85.6.1) and MdtN (TC# 8.A.1.1.3)) (Sulavik et al., 2001).
  Example: MdtP of E. coli (P32714) [Gram-negative bacteria]
  Substrates: molecule
  Protein: mdtP (P32714) - Multidrug resistance outer membrane protein MdtP - Escherichia coli (strain K12) - Cell outer membrane / Lipid-anchor
  PMIDs: 8265357, 9278503, 16738553, 11257026
  Pfam: PF02321

1.B.17.3.10  Outer membrane factor of 478 aas, MdtQ (YohG). Involved in resistance to puromycin, acriflavin and tetraphenylarsonium chloride (Sulavik et al. 2001).
  Example: MdtQ of E. coli [Proteobacteria]
  Substrates: 3,6-diamino-10-methylacridinium chloride, tetraphenylarsonium, puromycin
  Protein: mdtQ (P33369) - Putative multidrug resistance outer membrane protein MdtQ - Escherichia coli (strain K12) - 1 TMS - Cell outer membrane / Lipid-anchor

1.B.17.3.11  TolC-like outer membrane factor protein, TdeA of 457 aas, required for leukotoxin and drug export (Crosby and Kachlany 2007). Functions with the MFP, LtxD (TC# 8.A.1.3.4) and the ABC exporter (TC# 3.A.1.109.8).
  Example: TdeA of Aggregatibacter (Actinobacillus; Haemophilus) actinomycetemcomitans
  Substrates: 9,10-DiHOME, drug
  Protein: tdeA (Q2EHL7) - Toxin and drug export protein A - Aggregatibacter actinomycetemcomitans (Actinobacillus actinomycetemcomitans) (Haemophilus actinomycetemcomitans) - 1 TMS - Cell outer membrane / Multi-pass membrane protein

1.B.17.3.12  The OMR, SilC, of 490 aas. Francisella tularensis, the causative agent of tularemia, contains three paralogs of OMRs, two, termed as TolC and FtlC, are important for tularemia pathogenesis. The third OM protein SilC, is homologous to the silver cation efflux protein of other bacteria. SilC is encoded in an operon encoding an Emr-type multi-drug efflux pump of F. tularensis. A ΔsilC mutant exhibited increased sensitivity towards antibiotics, oxidants and silver as well as diminished intramacrophage growth and attenuated virulence in mice. TolC and EmrA1 contribute to Francisella novicida multidrug resistance and modulation of host cell death (Kopping et al. 2024).
  Example: SilC of Francisella tularensis
  Substrates: silver(1+), antimicrobial agent, drug, oxidising agent
  Protein: CAJ79125.1 - outer membrane efflux protein - Francisella tularensis subsp. holarctica LVS - 3 TMS

1.B.17.3.13  Multidrug resistance protein in the Outer Membrane Factor (OMF) Family of 490 aas and 1 N-terminal TMS (Hasan et al. 2024).
  Example: OMF family protein of Vandammella animalimorsus
  Substrates: drug
  Protein: PAT37224.1 - multidrug transporter - Vandammella animalimorsus - 2 TMS

1.B.17.4.1  Outer membrane factor of 459 aas. May function with an ABC exporter (A0LKG3/A0LKG4) and a membrane fusion protein (A0LKG1) (based on genomic context).
  Example: OMF of Syntrophobacter fumaroxidans [Aquificae]
  Substrates: molecule
  Protein: A0LKG2 - Outer membrane efflux protein - Syntrophobacter fumaroxidans (strain DSM 10017 / MPOB) - 3 TMS